Reaction: undecaprenyl diphosphate + Peptidoglycan subunit of Synechocystis sp. PCC8603 = Undecaprenyl-diphospho-N-acetylmuramoyl-(N-acetylglucosamine)-L-ala-D-glu-meso-2,6-diaminopimeloyl-D-ala-D-ala
Not balanced or not checked.

The same reaction in each source database:
- BiGG: H+ + Undecaprenyl diphosphate + Peptidoglycan subunit of Synechocystis sp. PCC8603 = Undecaprenyl-diphospho-N-acetylmuramoyl-(N-acetylglucosamine)-L-ala-D-glu-meso-2,6-diaminopimeloyl-D-ala-D-ala

Names: Peptidoglycan subunit synthesis Synechocystis sp. PCC6803

Source identifiers: BiGG PPTGS_Syn
MetaNetX MNXR143309
